# Stress-activated signalling pathways: high osmolarity test 1 (PW002773)

Organism: Saccharomyces cerevisiae
Category: Signaling

## Summary
Stress-activated protein kinase pathways in Saccharomyces. The HOG1 MAPK pathway is controlled by two separate osmosensors, SLN1 and SHO1. Sln1 is activated in low osmolarity, thus repressing Ssk1 by phosphorylating it. Ssk1 is in charge of activating Ssk2/22 which in turn activates Pbs2 and in turn activates Hog1. SHO1 is activated during high osmolarity, resulting in Ste11 being activated, which in turn activates Pbs2 and activates Hog1. Ptp2 and Ptp3 negatively regulates Hog1.

## Proteins
Glycerol-3-phosphate dehydrogenase [NAD(+)] 1 (GPD1, Q00055); NADPH-dependent methylglyoxal reductase (GRE2, Q12068); Protein arginine N-methyltransferase HSL7 (HSL7, P38274); Catalase T CTT1 (CTT1, P06115); Cyclin-dependent kinase 1 (CDC28, P00546); Cell division control protein 24 CDC24 (CDC24, P11433); Pheromone receptor transcription factor MCM1 (MCM1, P11746); General transcriptional corepressor CYC8 (CYC8, P14922); General transcriptional corepressor TUP1 (TUP1, P16649); Cell division control protein 42 CDC42 (CDC42, P19073); G2/mitotic-specific cyclin-1 (CLB1, P24868); G2/mitotic-specific cyclin-2 CLB2 (CLB2, P24869); STE50 (STE50, P25344); Tyrosine-protein phosphatase 2 (PTP2, P29461); S-phase entry cyclin-5 (CLB5, P30283); Signaling mucin MSB2 (MSB2, P32334); Mitogen-activated protein kinase HOG1 (HOG1, P32485); S-phase entry cyclin-6 (CLB6, P32943); Mitosis inhibitor protein kinase SWE1 (SWE1, P32944); Zinc finger protein MSN2 (MSN2, P33748); Zinc finger protein MSN4 (MSN4, P33749); Serine/threonine-protein kinase HSL1 (HSL1, P34244); Protein phosphatase 2C homolog 1 (PTC1, P35182); Transcription factor SMP1 (SMP1, P38128); Protein SIC1 (SIC1, P38634); Osmosensing histidine protein kinase SLN1 (SLN1, P39928); Tyrosine-protein phosphatase 3 (PTP3, P40048); High osmolarity signaling protein SHO1 (SHO1, P40073); Signaling mucin HKR1 (HKR1, P41809); Serine/threonine-protein kinase CLA4 (CLA4, P48562); CRE-binding bZIP protein SKO1 (SKO1, Q02100); High-osmolarity-induced transcription protein 1 HOT1 (HOT1, Q03213); Serine/threonine-protein kinase STE20 (STE20, Q03497); OPY2 (OPY2, Q06810); Osmolarity two-component system protein SSK1 (SSK1, Q07084); Phosphorelay intermediate protein YPD1 (YPD1, Q07688); Serine/threonine-protein kinase SSK22 (SSK22, P25390); Serine/threonine-protein kinase STE11 (STE11, P23561); MAP kinase kinase PBS2 (PBS2, P08018)

## Compounds and other labels in the diagram
Phosphate

## References
PMID 9797451, PMID 12040128, PMID 20932477, PMID 16778768